Automatic matches of the figure's words to Homo sapiens gene names (unchecked): STAT3, IL6, VHL, EPO, TF, TFRC, FL1, F11, MTOR, CYRIA, PDK1, PFKL, GAPDH, ALDOA, LDHA

Caption: The HIF signaling pathway and upregulated DEGs in HIF pathway from KEGG enrichment analysis of R. philippinarum under hypoxia challenge. The red box indicates the upregulated genes in HIF pathway
Paper: Transcriptome analysis reveals differential immune related genes expression in Ruditapes philippinarum under hypoxia stress: potential HIF and NF-κB crosstalk in immune responses in clam. Hongtao Nie, et al. BMC Genomics. 2020;21:318. PMC7181582, F6
Pathway figure: HIF signaling pathway and upregulated DEGs in HIF pathway from KEGG enrichment analysis of R
